A compound

[Properties]
  Formula: C10H9NO3
  Exact mass: 191.0582
  Mol weight: 191.18

[Reactions]
  Indole-3-acetate + NADH + H+ + Oxygen <=> this compound + NAD+ + H2O (R11730, EC 1.14.13.235)

Name of this compound: (2-Hydroxy-1H-indol-3-yl)acetate
KEGG compound C21619

[Cross-references]
  PubChem: 340650283
